MET30#CDC4
Saccharomyces cerevisiae, UbiBrowser, known E3 ligase substrates

E3 family: Other

Substrates (1):
- CSE4 (centromeric DNA-binding histone H3-like protein CSE4): We show that two Skp, Cullin, F-box (SCF) ubiquitin ligases with the evolutionarily conserved F-box proteins Met30 and Cdc4 interact and cooperatively regulate proteolysis of endogenous Cse4 and prevent its mislocalization for faithful chromosome segregation under physiological conditions; PMID 32032354
